A KEGG ortholog group

Pathways:
- ABC transporters (map02010)

Functional classification:
- KEGG Orthology (KO) > Brite Hierarchies > Protein families: signaling and cellular processes > Transporters
- Transporters > ABC transporters, prokaryotic type > Saccharide, polyol, and lipid transporters > Trehalose transporter

The ortholog described above: trehalose transport system permease protein
KEGG ortholog K17313
Symbol: treU

Cross-references:
- COG: COG0395
- TC: 3.A.1.1.15

References:
- Elferink MG et al. Sugar transport in Sulfolobus solfataricus is mediated by two families of binding protein-dependent ABC transporters. Mol Microbiol 39:1494-503 (2001) doi:10.1046/j.1365-2958.2001.02336.x
